MNXR165206: reaction in the MetaNetX namespace

Reaction: 2 malonyl-CoA + (E)-4-coumaroyl-CoA + 2 H(+) + a holo acp domain within a [polyketide synthase] = 2 CO2 + 3 CoA + (6E)-7-(4-hydroxyphenyl)-3,5-dioxohept-6-enoyl-[styrylpyrone synthase]
Mass and charge balanced.
Compounds:
- malonyl-CoA (MNXM1106093; chebi:57384), C24H33N7O19P3S, charge -5, SMILES CC(C)(COP(=O)([O-])OP(=O)([O-])OC[C@H]1O[C@@H](N2C=NC3=C2N=CN=C3N)[C@H](O)[C@@H]1OP(=O)([O-])[O-])[C@@H](O)C(=O)NCCC(=O)NCCSC(=O)CC(=O)[O-]
- (E)-4-coumaroyl-CoA (MNXM1363816; chebi:85008), C30H38N7O18P3S, charge -4, SMILES CC(C)(COP(=O)([O-])OP(=O)([O-])OC[C@H]1O[C@@H](N2C=NC3=C2N=CN=C3N)[C@H](O)[C@@H]1OP(=O)([O-])[O-])[C@@H](O)C(=O)NCCC(=O)NCCSC(=O)/C=C/C1=CC=C(O)C=C1
- H(+) (MNXM1; mnx:PROTON), H, charge 1, SMILES [H+]
- a holo acp domain within a [polyketide synthase] (MNXM3339; metacycM:Polyketide-ACP-Proteins), C14H25N3O8PS*2, charge -1, SMILES [*]N[C@@H](COP(=O)([O-])OCC(C)(C)[C@@H](O)C(=O)NCCC(=O)NCCS)C([*])=O
- CO2 (MNXM13; chebi:16526), CO2, charge 0, SMILES O=C=O
- CoA (MNXM727276; chebi:57287), C21H32N7O16P3S, charge -4, SMILES CC(C)(COP(=O)([O-])OP(=O)([O-])OC[C@H]1O[C@@H](N2C=NC3=C2N=CN=C3N)[C@H](O)[C@@H]1OP(=O)([O-])[O-])[C@@H](O)C(=O)NCCC(=O)NCCS
- (6E)-7-(4-hydroxyphenyl)-3,5-dioxohept-6-enoyl-[styrylpyrone synthase] (MNXM743729; metacycM:12-hydroxy-styryl-pyrone-1-3Ketide), C27H35N3O12PS*2, charge -1, SMILES [*]N[C@@H](COP(=O)([O-])OCC(C)(C)[C@@H](O)C(=O)NCCC(=O)NCCSC(=O)CC(=O)CC(=O)/C=C/C1=CC=C(O)C=C1)C([*])=O

The same reaction in each source database:
- MetaCyc RXN-21007: (E)-4-coumaroyl-CoA + 2 malonyl-CoA + 2 H+ + a holo acp domain within a [polyketide synthase] => (6E)-7-(4-hydroxyphenyl)-3,5-dioxohept-6-enoyl-[styrylpyrone synthase] + 3 coenzyme A + 2 CO2
